Reaction: H2O + cis-3-Chloroacrylic acid <-> 3-Oxopropanoate + HCl (SABIO-RK)

Coryneform bacterium: In C-halide compounds (EC 3.8.1), cis-caaD (Q6VPE5). Source: Cloning, expression, and characterization of a cis-3-chloroacrylic acid dehalogenase: insights into the mechanistic, structural, and evolutionary relationship between isomer-specific 3-chloroacrylic acid dehalogenases (PMID 14730981).
  H2O + cis-3-Chloroacrylic acid => 3-Oxopropanoate + HCl; recombinant; pH 9, 22 °C; kcat/Km(cis-3-Chloroacrylic acid) 3.4e+05 M^-1 s^-1, concentration(unknown compound) 5e-08 M, kcat 10.2 ± 0.2 s^-1, Km(cis-3-Chloroacrylic acid) 3e-05 ± 3e-06 M, concentration(cis-3-Chloroacrylic acid) 1e-06 to 0.0002 M